Ligand: KSQ-4279
Type: synthetic organic

Targets:
ubiquitin specific peptidase 1 [USP1] (allosteric modulator, inhibition; pIC50 7.7; human; PMID 39902599)
ubiquitin specific peptidase 1 [USP1] (allosteric modulator, inhibition; pIC50 7.0-8.0; human)